MNXR189788: phosphatidylinositol-3,4,5-trisphosphate 3-phosphatase

Reaction: a 1,2-diacyl-sn-glycero-3-phospho-(1D-myo-inositol-3,4,5-trisphosphate) (MNXM1364143) + H2O (WATER) = a 1,2-diacyl-sn-glycero-3-phospho-(1D-myo-inositol-4,5-bisphosphate) (MNXM1364195) + phosphate (MNXM9)
Mass and charge balanced.
Compounds:
- a 1,2-diacyl-sn-glycero-3-phospho-(1D-myo-inositol-3,4,5-trisphosphate) (MNXM1364143; chebi:57836), C11H13O22P4*2, charge -7, SMILES [*]C(=O)OC[C@H](COP(=O)([O-])O[C@H]1[C@H](O)[C@@H](OP(=O)([O-])[O-])[C@H](OP(=O)([O-])[O-])[C@@H](OP(=O)([O-])[O-])[C@H]1O)OC([*])=O
- H2O (WATER; mnx:WATER), H2O, charge 0, SMILES [H]O[H]
- a 1,2-diacyl-sn-glycero-3-phospho-(1D-myo-inositol-4,5-bisphosphate) (MNXM1364195; chebi:58456), C11H14O19P3*2, charge -5, SMILES [*]C(=O)OC[C@H](COP(=O)([O-])O[C@@H]1[C@H](O)[C@H](O)[C@@H](OP(=O)([O-])[O-])[C@H](OP(=O)([O-])[O-])[C@H]1O)OC([*])=O
- phosphate (MNXM9; chebi:43474), HO4P, charge -2, SMILES [H]OP(=O)([O-])[O-]
EC numbers: 3.1.3.67 (phosphatidylinositol-3,4,5-trisphosphate 3-phosphatase)

The same reaction in each source database:
- Rhea 25017: a 1,2-diacyl-sn-glycero-3-phospho-(1D-myo-inositol-3,4,5-trisphosphate) + H2O = a 1,2-diacyl-sn-glycero-3-phospho-(1D-myo-inositol-4,5-bisphosphate) + phosphate
